N-octadecanoylsphing-4-enine(in) = N-octadecanoylsphing-4-enine(out)
Rhea reaction RHEA:85991

Left side:
- N-octadecanoylsphing-4-enine [N-octadecanoylsphingosine] (inside): CHEBI:72961; formula C36H71NO3, charge 0; SMILES CCCCCCCCCCCCC/C=C/[C@@H](O)[C@H](CO)NC(=O)CCCCCCCCCCCCCCCCC
Right side:
- N-octadecanoylsphing-4-enine [N-octadecanoylsphingosine] (outside): CHEBI:72961; formula C36H71NO3, charge 0; SMILES CCCCCCCCCCCCC/C=C/[C@@H](O)[C@H](CO)NC(=O)CCCCCCCCCCCCCCCCC
Reaction SMILES (left to right): CCCCCCCCCCCCC/C=C/[C@@H](O)[C@H](CO)NC(=O)CCCCCCCCCCCCCCCCC>>CCCCCCCCCCCCC/C=C/[C@@H](O)[C@H](CO)NC(=O)CCCCCCCCCCCCCCCCC
Status: approved, transport across a membrane, chemically balanced.
Specific form of: an N-acylsphing-4-enine(in) = an N-acylsphing-4-enine(out) (RHEA:76987)

Enzymes curated in Swiss-Prot (5 proteins, 5 organisms):
- Homo sapiens (Human): CERT1, Ceramide transfer protein (Q9Y5P4; experimental; PMID:15596449, PMID:17392267, PMID:18184806)
- Bos taurus (Bovine): CERT1, Ceramide transfer protein (Q9GKI7; by similarity)
- Cricetulus griseus (Chinese hamster) (Cricetulus barabensis griseus): CERT1, Ceramide transfer protein (Q6VVX2; by similarity)
- Mus musculus (Mouse): Cert1, Ceramide transfer protein (Q9EQG9; by similarity)
- Pongo abelii (Sumatran orangutan) (Pongo pygmaeus abelii): CERT1, Ceramide transfer protein (Q5R6M6; by similarity)

Literature: PMID:15596449
